SMIM15-AS1 (Homo sapiens): relations recorded in Comparative Toxicogenomics Database

SMIM15-AS1 is affected by sodium arsenite [PMID 34032870].